# PslC (pslC, PA2233)

Organism: Pseudomonas aeruginosa PAO1
Location: Cytoplasmic
General function: biofilm formation, single-species biofilm formation, extracellular polysaccharide biosynthetic process
Specific function: transferase activity, transferring glycosyl groups, transferase activity, transferring glycosyl groups